M Phase

Organism: Homo sapiens
Source: Reactome R-HSA-68886; GO: mitotic M phase (GO:0000087)

Mitosis, or the M phase, involves nuclear division and cytokinesis, where two identical daughter cells are produced. Mitosis involves prophase, prometaphase, metaphase, anaphase, and telophase. Finally, cytokinesis leads to cell division. The phase between two M phases is called the interphase; it encompasses the G1, S, and G2 phases of the cell cycle.

Parent pathway: Cell Cycle, Mitotic
Contains the pathways:
- Mitotic Prophase (followed by: Mitotic Prometaphase)
- Mitotic Prometaphase (followed by: Mitotic Metaphase and Anaphase)
- Mitotic Metaphase and Anaphase (followed by: cell division)
- cell division

Genes (sub-pathways included) (373): AAAS, ACTR1A, ADRM1, AHCTF1, AKAP9, ALMS1, ANAPC1, ANAPC10, ANAPC11, ANAPC15, ANAPC16, ANAPC2, ANAPC4, ANAPC5, ANAPC7, ANKLE2, ARPP19, AURKB, B9D2, BANF1, BIRC5, BLZF1, BUB1, BUB1B, BUB3, CC2D1B, CCNB1, CCNB2, CCP110, CDC16, CDC20, CDC23, CDC26, CDC27, CDCA5, CDCA8, CDK1, CDK5RAP2, CENPA, CENPC, CENPE, CENPF, CENPH, CENPI, CENPK, CENPL, CENPM, CENPN, CENPO, CENPP, CENPQ, CENPS, CENPT, CENPU, CEP131, CEP135, CEP152, CEP164, CEP192, CEP250, CEP290, CEP41, CEP43, CEP57, CEP63, CEP70, CEP72, CEP76, CEP78, CETN2, CHMP2A, CHMP2B, CHMP3, CHMP4A, CHMP4B, CHMP4C, CHMP6, CHMP7, CKAP5, CLASP1, CLASP2, CLIP1, CNEP1R1, CNTRL, CPAP, CSNK1D, CSNK1E, CSNK2A1, CSNK2A2, CSNK2B, CTDNEP1, DCTN1, DCTN2, DCTN3, DSN1, DYNC1H1, DYNC1I1, DYNC1I2, DYNC1LI1, DYNC1LI2, DYNLL1, DYNLL2, EMD, EML4, ENSA, ERCC6L, ESPL1, FBXO5, FIRRM, GOLGA2, GORASP1, GORASP2, H2AB1, H2AC14, H2AC18, H2AC20, H2AC4, H2AC6, H2AC7, H2AJ, H2AX, H2AZ2, H2BC1, H2BC11, H2BC12, H2BC12L, H2BC13, H2BC14, H2BC15, H2BC17, H2BC21, H2BC26, H2BC3, H2BC4, H2BC5, H2BC9, H3-3A, H3-4, H3C1, H3C15, H4C1, HAUS1, HAUS2, HAUS3, HAUS4, HAUS5, HAUS6, HAUS7, HAUS8, HDAC8, HSP90AA1, INCENP, IST1, ITGB3BP, KIF18A, KIF20A, KIF23, KIF2A, KIF2B, KIF2C, KMT5A, KNL1, KNTC1, KPNB1, LBR, LEMD2, LEMD3, LMNA, LMNB1, LPIN1, LPIN2, LPIN3, MAD1L1, MAD2L1, MAPK1, MAPK3, MAPRE1, MASTL, MAU2, MCPH1, MIS12, MZT1, MZT2A, MZT2B, NCAPD2, NCAPD3, NCAPG, NCAPG2, NCAPH, NCAPH2, NDC1, NDC80, NDE1, NDEL1, NEDD1, NEK2, NEK6, NEK7, NEK9, NINL, NIPBL, NME7, NSL1, NUDC, NUF2, NUMA1, NUP107, NUP133, NUP153, NUP155, NUP160, NUP188, NUP205, NUP210, NUP214, NUP35, NUP37, NUP42, NUP43, NUP50, NUP54, NUP58, NUP62, NUP85, NUP88, NUP93, NUP98, ODF2, OFD1, PAFAH1B1, PCM1, PCNT, PDS5A, PDS5B, PHF8, PLK1, PLK4, PMF1, POM121, POM121C, PPP1CC, PPP2CA, PPP2CB, PPP2R1A, PPP2R1B, PPP2R2A, PPP2R2D, PPP2R5A, PPP2R5B, PPP2R5C, PPP2R5D, PPP2R5E, PRKACA, PRKAR2B, PRKCA, PRKCB, PSMA1, PSMA2, PSMA3, PSMA4, PSMA5, PSMA6, PSMA7, PSMB1, PSMB2, PSMB3, PSMB4, PSMB5, PSMB6, PSMB7, PSMC1, PSMC2, PSMC3, PSMC4, PSMC5, PSMC6, PSMD1, PSMD11, PSMD12, PSMD13, PSMD14, PSMD2, PSMD3, PSMD6, PSMD7, PSMD8, PTTG1, RAB1A, RAB1B, RAB2A, RAD21, RAE1, RAN, RANBP2, RANGAP1, RB1, RCC1, RCC2, RPS27, RPS27A, SDCCAG8, SEC13, SEH1L, SEM1, SET, SFI1, SGO1, SGO2, SIRT2, SKA1, SKA2, SMC1A, SMC2, SMC3, SMC4, SPAST, SPC24, SPC25, SPDL1, SSNA1, STAG1, STAG2, SUMO1, TAOK1, TMPO, TNPO1, TPR, TUBA1A, TUBA1B, TUBA1C, TUBA3C, TUBA3D, TUBA3E, TUBA4A, TUBA4B, TUBA8, TUBAL3, TUBB, TUBB1, TUBB2A, TUBB2B, TUBB3, TUBB4A, TUBB4B, TUBB6, TUBB8, TUBB8B, TUBG1, TUBG2, TUBGCP2, TUBGCP3, TUBGCP4, TUBGCP5, TUBGCP6, UBA52, UBB, UBC, UBE2C, UBE2D1, UBE2E1, UBE2I, UBE2S, USO1, VPS4A, VRK1, VRK2, WAPL, XPO1, YWHAE, YWHAG, ZW10, ZWILCH, ZWINT